asic4b (ZFIN:ZDB-GENE-040513-6)
GO-CAM causal activity model. Organism: Danio rerio.

Annotated activities:
- asic4b acts causally upstream of or within response to steroid hormone [expression pattern: PMID 28265462]
- asic4b has monoatomic cation channel activity [physical interaction: PMID 17686779]
Other statements:
- asic4b (located in plasma membrane) [physical interaction: PMID 17686779]